EC 1.17.3.2: xanthine oxidase (BRENDA) (part 2 of 8)
Reaction: xanthine + H2O + O2 = Urate + H2O2

Avis, P.G.; Bergel, F.; Bray, R.C. Cellular constituents. The chemistry of xanthine oxidase. Part I. The preparation of a crystalline xanthine oxidase from cow's milk (1955), J. Chem. Soc., 2, 1100-1105.
Organisms: Bos taurus
Substrates and products: hypoxanthine + 2 H2O + 2 O2 -> urate + 2 H2O2; xanthine + H2O + O2 -> uric acid + H2O2 (electron acceptor O2)
Cofactors: FAD (flavoprotein)
Metals and ions: Iron (iron-molybdenum protein); Molybdenum (an iron-molybdenum protein)
Source tissue: milk
Post-translational modification: proteolytic modification

Coughlan, M.P.; Rajagopalan, K.V.; Handler, P. The role of molybdenum in xanthine oxidase and related enzymes. Reactivity with cyanide, arsenite, and methanol (1969), J. Biol. Chem., 244, 2658-2663.
Organisms: Bos taurus
Substrates and products: hypoxanthine + 2 H2O + 2 O2 -> urate + 2 H2O2; xanthine + H2O + O2 -> uric acid + H2O2 (electron acceptor O2)
Cofactors: FAD (flavoprotein)
Metals and ions: Iron (iron-molybdenum protein); Molybdenum (an iron-molybdenum protein)
Inhibitors (-): arsenite; cyanide; methanol
Source tissue: milk
Post-translational modification: proteolytic modification

Stirpe, F.; Della Corte, E. The regulation of rat liver xanthine oxidase: conversion of type D (dehydrogenase) into type O (oxidase) by a thermolabile factor, and reversibility by dithioerythritol (1970), Biochim. Biophys. Acta, 212, 195-197.
Organisms: Bos taurus, Rattus norvegicus
Substrates and products: hypoxanthine + 2 H2O + 2 O2 -> urate + 2 H2O2 [Rattus norvegicus, Bos taurus]; xanthine + H2O + O2 -> uric acid + H2O2 (electron acceptor O2) [Rattus norvegicus, Bos taurus]
Cofactors: FAD (flavoprotein) [Rattus norvegicus, Bos taurus]
Metals and ions: Iron (iron-molybdenum protein) [Rattus norvegicus, Bos taurus]; Molybdenum (an iron-molybdenum protein) [Rattus norvegicus, Bos taurus]
Source tissue: liver [Rattus norvegicus, Bos taurus]
Post-translational modification: the enzyme from animal tissues can be interconverted to xanthine dehydrogenase, EC 1.1.1.204, the liver enzyme exists in vivo mainly in its dehydrogenase form, but can be converted into the oxidase form by storage at -20°C, by treatment with proteolytic enzymes or with organic solvents, or by thiol reagents such as Cu2+, N-ethylmaleimide or 4-hydroxymercuribenzoate, the effect of the thiol reagents can be reversed by thiols such as 1,4-dithioerythritol, in other animal tissues the enzyme exists almost entirely as EC 1.1.3.22 but can be converted into the dehydrogenase form by 1,4-dithioerythritol [Rattus norvegicus, Bos taurus]; proteolytic modification [Rattus norvegicus, Bos taurus]
Stability: the enzyme from animal tissues can be interconverted to EC 1.1.1.204, that from liver exists in vivo mainly as the dehydrogenase form, but can be converted into the oxidase form by storage at -20°C, by treatment with proteolytic enzymes or with organic solvents, or by thiol reagents such as Cu2+, N-ethylmaleimide or 4-hydroxymercuribenzoate, the effect of the thiol reagents can be reversed by thiols such as 1,4-dithioerythritol, in other animal tissues the enzyme exists almost entirely as EC 1.1.3.22 but can be converted into the dehydrogenase form by 1,4-dithioerythritol [Rattus norvegicus, Bos taurus]

Li, H.; Samouilov, A.; Liu, X.; Zweier, J.L. characterization of the magnitude and kinetics of xanthine oxidase-catalyzed nitrite reduction (2001), J. Biol. Chem., 276, 24482-24489.
Organisms: Bos taurus
Substrates and products: 2,3-dihydroxybenzaldehyde + H2O + O2 -> 2,3-dihydroxybenzoate + H2O2; hypoxanthine + 2 H2O + 2 O2 -> urate + 2 H2O2; xanthine + H2O + O2 -> uric acid + H2O2 (electron acceptor O2); xanthine + NO2- -> uric acid + NO (oxidation of the enzyme by NO2- or reduction by xanthine take place at the molybdenum site)
Cofactors: FAD (flavoprotein)
Metals and ions: Iron (iron-molybdenum protein); Molybdenum (an iron-molybdenum protein)
Inhibitors (-): allopurinol (inhibits substrate binding at the molybdenum site)
KM: 0.00146 mM for xanthine; 0.035 mM for 2,3-Dihydroxybenzaldehyde; 0.878 mM for NADH; 2.25 mM for NO2-
Post-translational modification: proteolytic modification

Bray, R.C. Xanthine oxidase (1963), The Enzymes, 2nd Ed. (Boyer, P. D. , Lardy, H. , Myrbäck, K. , eds. ), 7, 533-556.
Organisms: Bos taurus
Reaction and mechanism: xanthine + H2O + O2 = urate + H2O2 (mechanism)
Substrates and products: hypoxanthine + 2 H2O + 2 O2 -> urate + 2 H2O2; xanthine + H2O + O2 -> uric acid + H2O2 (electron acceptor methylene blue); xanthine + H2O + O2 -> uric acid + H2O2 (electron acceptor NAD+); xanthine + H2O + O2 -> uric acid + H2O2 (electron acceptor O2); xanthine + H2O + O2 -> uric acid + H2O2 (specificity for electron acceptor is low); xanthine + H2O + O2 -> uric acid + H2O2 (electron acceptor triphenyltetrazolium chloride, phenazine methosulfate, nitrate, cytochrome c, ferritin); xanthine + H2O + O2 -> uric acid + H2O2 (low specificity to substrate); xanthine + H2O + O2 -> uric acid + H2O2 (electron acceptor ferricyanide); xanthine + H2O + O2 -> uric acid + H2O2 (electron acceptor 2,6-dichlorophenolindophenol)
Cofactors: FAD (flavoprotein); FAD (contains FAD, molybdenum and iron in the ratio 1 : 4 : 4)
Metals and ions: Iron (iron-molybdenum protein); Iron (contains FAD, iron and molybdenum in the ratio 1/4/4); Molybdenum (contains FAD, molybdenum and iron in the ratio 1/4/4); Molybdenum (an iron-molybdenum protein)
Inhibitors (-): 1,2-Dihydroxybenzene 3,5-disulfonic acid (inhibits reaction with cytochrome c); 3,3',4,4'-Tetrahydroxychalcone; 4-iminocyclohexa-2,5-dien-1-one; copper; hydroxylamine; myoglobin (inhibits reaction with cytochrome c as acceptor); phenylhydrazine; Pterines (or other heterocyclic compounds, which are either not oxidized or oxidized rather slowly); Purines; salicylate; Semicarbazide
Localisation: microsome (enzyme from milk and mammary gland); liver enzyme: in supernatant fraction
Source tissue: liver; milk
Post-translational modification: proteolytic modification
Stability: phosphate stabilizes
Oxidation stability: photooxidation, protection by competitive inhibitors

Batelli, M.G.; Lorenzoni, E.; Stirpe, F. Milk xanthine oxidase type D (dehydrogenase) and type O (oxidase). Purification, interconversion and some properties (1973), Biochem. J., 131, 191-198.
Organisms: Bos taurus
Substrates and products: hypoxanthine + 2 H2O + 2 O2 -> urate + 2 H2O2; xanthine + H2O + O2 -> uric acid + H2O2 (electron acceptor O2)
Cofactors: FAD (flavoprotein)
Metals and ions: Iron (iron-molybdenum protein); Molybdenum (an iron-molybdenum protein)
KM: 0.0065 mM for xanthine
Specific activity: 1.67 µmol/min/mg
Source tissue: milk
Post-translational modification: bovine milk enzyme: conversion from oxidase into dehydrogenase by treatment with dithioerythritol or dihydrolipoic acid; oxidase is converted into an irreversible oxidase form by pretreatment with chymotrypsin, papain or subtilisin, but only partially with trypsin; proteolytic modification

Hayden, T.J.; Ryan, J.P.; Duke, E.J. Comparative aspects of xanthine-oxygen oxidoreductase systems (1973), Biochem. Soc. Trans., 1, 247-250.
Organisms: Drosophila melanogaster, Gallus gallus, Locusta sp., Mus musculus
Substrates and products: 2-amino-4-hydroxypteridine + H2O + O2 <=> ? [Drosophila melanogaster, Locusta sp.]; hypoxanthine + 2 H2O + 2 O2 -> urate + 2 H2O2 [Gallus gallus, Drosophila melanogaster, Mus musculus, Locusta sp.]; xanthine + H2O + O2 -> uric acid + H2O2 (electron acceptor O2) [Gallus gallus, Drosophila melanogaster, Mus musculus, Locusta sp.]
Cofactors: FAD (flavoprotein) [Gallus gallus, Drosophila melanogaster, Mus musculus, Locusta sp.]
Metals and ions: Iron (iron-molybdenum protein) [Gallus gallus, Drosophila melanogaster, Mus musculus, Locusta sp.]; Molybdenum (an iron-molybdenum protein) [Gallus gallus, Drosophila melanogaster, Mus musculus, Locusta sp.]
Inhibitors (-): Azaguanine [Locusta sp.]
KM: 0.00143 mM for 2-Amino-4-hydroxypteridine (+ methylene blue) [Locusta sp.]; 0.0067 mM for 2-Amino-4-hydroxypteridine (+ methylene blue) [Drosophila melanogaster]; 0.024 mM for xanthine (kidney enzyme) [Gallus gallus]; 0.025 mM for xanthine [Mus musculus]; 0.13 mM for xanthine [Locusta sp.]; 0.26 mM for xanthine (liver enzyme) [Gallus gallus]
Source tissue: duodenum [Mus musculus, Locusta sp.]; kidney [Mus musculus, Locusta sp.]; liver [Gallus gallus, Mus musculus, Locusta sp.]; lung [Mus musculus, Locusta sp.]; pancreas [Mus musculus, Locusta sp.]; spleen [Mus musculus, Locusta sp.]
Post-translational modification: proteolytic modification [Gallus gallus, Drosophila melanogaster, Mus musculus, Locusta sp.]
pH optimum: 7 [Locusta sp.]

De Renzo, E.C. Chemistry and biochemistry of xanthine oxidase (1956), Adv. Enzymol. Relat. Subj. Biochem., 17, 293-328.
Organisms: Bos taurus, Gallus gallus, Rattus norvegicus
Substrates and products: aldehyde + indophenol <=> ? [Bos taurus]; hypoxanthine + 2 H2O + 2 O2 -> urate + 2 H2O2 [Gallus gallus, Rattus norvegicus, Bos taurus]; NADPH + indophenol <=> ? [Bos taurus]; xanthine + H2O + O2 -> uric acid + H2O2 (electron acceptor O2) [Gallus gallus, Rattus norvegicus, Bos taurus]
Cofactors: FAD (flavoprotein) [Gallus gallus, Rattus norvegicus, Bos taurus]
Metals and ions: Iron (iron-molybdenum protein) [Gallus gallus, Rattus norvegicus, Bos taurus]; Molybdenum (an iron-molybdenum protein) [Gallus gallus, Rattus norvegicus, Bos taurus]
Inhibitors (-): 2-Amino-4-hydroxy-6-formylpterine [Gallus gallus, Rattus norvegicus]; 8-Hydroxyquinoline-7-sulfonic acid [Gallus gallus, Rattus norvegicus]; alloxan [Gallus gallus, Rattus norvegicus]; arsenite [Bos taurus, Rattus norvegicus]; ascorbic acid [Rattus norvegicus]; Borate [Gallus gallus, Rattus norvegicus]; chalcones [Gallus gallus, Rattus norvegicus]; copper [Bos taurus]; cyanide [Bos taurus, Gallus gallus, Rattus norvegicus]; hydroxylamine [Bos taurus, Gallus gallus, Rattus norvegicus]; Imidazotriazines [Gallus gallus, Rattus norvegicus]; isatin [Gallus gallus, Rattus norvegicus]; ninhydrin [Gallus gallus, Rattus norvegicus]; p-chloromercuribenzoate [Bos taurus, Gallus gallus, Rattus norvegicus]; Tetraethylthiuram disulfide [Gallus gallus, Rattus norvegicus]
KM: 0.0005 mM for NADPH (cofactor 2,6-dichlorophenolindophenol) [Bos taurus]; 0.0475 mM for hypoxanthine (cofactor 2,6-dichlorophenolindophenol) [Bos taurus]; 0.088 mM for xanthine (cofactor 2,6-dichlorophenolindophenol) [Bos taurus]; 20 mM for aldehyde (cofactor 2,6-dichlorophenolindophenol) [Bos taurus]
kcat: 1.28 s-1 for NADPH (cosubstrate cytochrome c) [Bos taurus]; 2.57 s-1 for NADPH (cosubstrate indophenol) [Bos taurus]; 4.35 s-1 for hypoxanthine (cofactor 2,6-dichlorophenolindophenol) [Bos taurus]; 4.92 s-1 for xanthine ((+ O2)) [Bos taurus]; 5.25 s-1 for xanthine (cofactor 2,6-dichlorophenolindophenol) [Bos taurus]
Source tissue: milk [Rattus norvegicus, Bos taurus]
Post-translational modification: proteolytic modification [Gallus gallus, Rattus norvegicus, Bos taurus]

Tramper, J. Preparation of immobilized milk xanthine oxidase and application in organic synthesis (1987), Methods Enzymol., 136, 254-262.
Organisms: Bos taurus
Substrates and products: 7-alkylpteridin-4-one + H2O + O2 -> 7-alkyllumazine + H2O2; 7-phenylpteridin-4-one + H2O + O2 -> 7-phenyllumazine + H2O2; hypoxanthine + 2 H2O + 2 O2 -> urate + 2 H2O2; xanthine + H2O + O2 -> uric acid + H2O2 (electron acceptor O2)
Cofactors: FAD (flavoprotein)
Metals and ions: Iron (iron-molybdenum protein); Molybdenum (an iron-molybdenum protein)
Source tissue: milk
Post-translational modification: proteolytic modification
Stability: low operational stability by immobilization

Waud, W.R.; Brady, F.O.; Wiley, R.D.; Rajagopalan, K.V. A new purification procedure for bovine milk xanthine oxidase: effect of proteolysis on the subunit structure (1975), Arch. Biochem. Biophys., 169, 695-701.
Organisms: Bos taurus
Substrates and products: hypoxanthine + 2 H2O + 2 O2 -> urate + 2 H2O2; xanthine + H2O + O2 -> uric acid + H2O2 (electron acceptor O2)
Cofactors: FAD (flavoprotein)
Metals and ions: Iron (iron-molybdenum protein); Molybdenum (an iron-molybdenum protein)
Source tissue: milk
Post-translational modification: proteolytic modification
Subunits: dimer (2 * 150000, SDS-PAGE)
Molecular weight: 150000 Da (2 * 150000, SDS-PAGE); 303000 Da (sedimentation equilibrium)

Van Spanning, R.J.M.; Wansell-Bettenhaussen, C.W.; Oltmann, L.F.; Stouthamer, A.H. Extraction and purification of molybdenum cofactor from milk xanthine oxidase (1987), Eur. J. Biochem., 169, 349-352.
Organisms: Bos taurus
Substrates and products: hypoxanthine + 2 H2O + 2 O2 -> urate + 2 H2O2; xanthine + H2O + O2 -> uric acid + H2O2 (electron acceptor O2)
Cofactors: FAD (flavoprotein)
Metals and ions: Iron (iron-molybdenum protein); Molybdenum (purification of the molybdenum cofactor from milk xanthine oxidase); Molybdenum (an iron-molybdenum protein)
Source tissue: milk
Post-translational modification: proteolytic modification
Purification: purification of the molybdenum cofactor of milk xanthine oxidase

Cabre, F.; Canela, E.I. Purification properties and functional groups of bovine liver xanthine oxidase (1987), Biochem. Soc. Trans., 15, 511-512.
Organisms: Bos taurus
Substrates and products: hypoxanthine + 2 H2O + 2 O2 -> urate + 2 H2O2; xanthine + H2O + O2 -> uric acid + H2O2 (electron acceptor O2)
Cofactors: FAD (flavoprotein); FAD (bovine liver: 1 FAD per subunit (2 per molecule))
Metals and ions: Iron (iron-molybdenum protein); Iron (bovine liver: 2 Fe-S centres per subunit, 4 per molecule); Molybdenum (liver enzyme: 1 molybdenum atom per subunit, 2 per molecule); Molybdenum (an iron-molybdenum protein)
Specific activity: 2.963 µmol/min/mg
Post-translational modification: proteolytic modification
Molecular weight: 275000 Da (gel filtration)

Morpeth, F.F.; Bray, R.C. Mechanism-based inactivation of mitochondrial monoamine oxidase by N-(1-methylcyclopropyl)benzylamine (1984), Biochemistry, 23, 1322-1338.
Organisms: Bos taurus
Substrates and products: hypoxanthine + 2 H2O + 2 O2 -> urate + 2 H2O2; xanthine + H2O + O2 -> uric acid + H2O2 (electron acceptor O2)
Cofactors: FAD (flavoprotein)
Metals and ions: Iron (iron-molybdenum protein); Molybdenum (an iron-molybdenum protein)
Inhibitors (-): aldehydes (e.g. formaldehyde, 4-pyridinecarboxaldehyde, propionaldehyde, glycolaldehyde)
Source tissue: milk
Post-translational modification: proteolytic modification

Morpeth, F.F. Studies on the specificity toward aldehyde substrates and steady-state kinetics of xanthine oxidase (1983), Biochim. Biophys. Acta, 744, 328-334.
Organisms: Bos taurus
Substrates and products: 2,5-dihydroxybenzaldehyde + H2O + O2 -> ?; 4-hydroxyphenylglycoaldehyde + H2O + O2 -> ?; acetaldehyde + H2O + O2 -> acetic acid + H2O2; butanal + H2O + O2 -> butanoate + H2O2; formaldehyde + H2O + O2 <=> ?; glyceraldehyde-3-phosphate + H2O + O2 -> ?; hypoxanthine + 2 H2O + 2 O2 -> urate + 2 H2O2; indole-3-acetaldehyde + H2O + O2 -> ?; indole-3-aldehyde + H2O + O2 -> ?; o-hydroxybenzaldehyde + H2O + O2 -> o-hydroxybenzoate + H2O2; propanal + H2O + O2 -> propanoate + H2O2; pyridine 3-aldehyde + H2O + O2 <=> ?; pyridine-2-aldehyde + H2O + O2 -> ?; pyridine-3-aldehyde + H2O + O2 -> ?; pyridine-4-aldehyde + H2O + O2 -> ?; succinate semialdehyde + H2O + O2 -> succinate + H2O2; xanthine + H2O + O2 -> uric acid + H2O2 (electron acceptor O2)
Cofactors: FAD (flavoprotein)
Metals and ions: Iron (iron-molybdenum protein); Molybdenum (an iron-molybdenum protein)
KM: 0.046 mM for pyridine 3-aldehyde; 0.068 mM for 2,5-dihydroxybenzaldehyde; 0.085 mM for Indole-3-aldehyde; 0.3 mM for Indole-3-acetaldehyde; 0.36 mM for Pyridine-2-aldehyde; 0.56 mM for 4-Hydroxyphenylglycolaldehyde; 1 mM for succinate semialdehyde; 1.03 mM for o-hydroxybenzaldehyde; 1.7 mM for Pyridine-4-aldehyde; 2 mM for glyceraldehyde 3-phosphate; 130 mM for acetaldehyde; 142 mM for Butyraldehyde; 161.5 mM for formaldehyde; 430 mM for propionaldehyde
Source tissue: milk
Post-translational modification: proteolytic modification

Briley, M.S.; Eisenthal, R. Association of xanthine oxidase with the bovine milk-fat-globule membrane. Nature of the enzyme-membrane association (1975), Biochem. J., 147, 417-423.
Organisms: Bos taurus
Substrates and products: hypoxanthine + 2 H2O + 2 O2 -> urate + 2 H2O2; xanthine + H2O + O2 -> uric acid + H2O2 (electron acceptor O2)
Cofactors: FAD (flavoprotein)
Metals and ions: Iron (iron-molybdenum protein); Molybdenum (an iron-molybdenum protein)
Localisation: lipid droplet (enzyme is associated with bovine milk-fat-globule membrane); lipid particle
Source tissue: milk
Post-translational modification: proteolytic modification

Carpani, G.; Racchi, M.; Ghezzi, P.; Terao, M.; Garattini, E. Purification and characterization of mouse liver xanthine oxidase (1990), Arch. Biochem. Biophys., 279, 237-241.
Organisms: Mus musculus
Substrates and products: hypoxanthine + 2 H2O + 2 O2 -> urate + 2 H2O2; xanthine + H2O + O2 -> uric acid + H2O2 (electron acceptor O2)
Cofactors: FAD (flavoprotein)
Metals and ions: Iron (iron-molybdenum protein); Molybdenum (an iron-molybdenum protein)
Specific activity: 8.571 µmol/min/mg
Source tissue: liver
Post-translational modification: proteolytic modification
Subunits: dimer (2 * 150000, SDS-PAGE)
Molecular weight: 150000 Da (2 * 150000, SDS-PAGE); 300000 Da (gel filtration)
Temperature optimum: 25 °C (assay at)

Panoutsopoulos, G.I.; Beedham, C. Kinetics and specificity of guinea pig liver aldehyde oxidase and bovine milk xanthine oxidase towards substituted benzaldehydes (2004), Acta Biochim. Pol., 51, 649-663.
Organisms: Bos taurus
Substrates and products: (carboxymethyl)cellulose with endohydrolysed (1->4)-beta-D-glucosidic linkages + H2O + O2 <=> ?; 2-hydroxybenzaldehyde + H2O + O2 -> 2-hydroxybenzoate + H2O2; 2-methoxybenzaldehyde + H2O + O2 -> 2-methoxybenzoate + H2O2; 3,4-dihydroxybenzaldehyde + H2O + O2 -> 3,4-dihydroxybenzoate + H2O2; 3,4-dimethoxybenzaldehyde + H2O + O2 -> 3,4-dimethoxybenzoate + H2O2; 3-hydroxy-4-methoxybenzaldehyde + H2O + O2 -> 3-hydroxy-4-methoxybenzoate + H2O2; 3-hydroxybenzaldehyde + H2O + O2 -> 3-hydroxybenzoate + H2O2; 3-methoxybenzaldehyde + H2O + O2 -> 3-methoxybenzoate + H2O2; 4-hydroxy-3-methoxybenzaldehyde + H2O + O2 -> 4-hydroxy-3-methoxybenzoate + H2O2; 4-hydroxybenzaldehyde + H2O + O2 -> 4-hydroxybenzoate + H2O2; 4-methoxybenzaldehyde + H2O + O2 -> 4-methoxybenzoate + H2O2; benzaldehyde + H2O + O2 -> benzoate + H2O2
Inhibitors (-): dopamine (23% inhibition at 1 mM and at 0.1 mM); noradrenaline (15% inhibition at 0.1 mM, 30% inhibition at 1 mM)
KM: 0.039 mM for 3,4-Dihydroxybenzaldehyde; 0.12 mM for 4-hydroxy-3-methoxybenzaldehyde; 0.17 mM for 4-hydroxybenzaldehyde; 0.17 mM for 4-methoxybenzaldehyde; 0.17 mM for (carboxymethyl)cellulose with endohydrolysed (1->4)-beta-D-glucosidic linkages; 0.18 mM for 3-Hydroxybenzaldehyde; 0.18 mM for 3-Hydroxy-4-methoxybenzaldehyde; 0.19 mM for 2-Methoxybenzaldehyde; 0.19 mM for 2-Hydroxybenzaldehyde; 0.3 mM for benzaldehyde; 0.68 mM for 3,4-dimethoxybenzaldehyde
Source tissue: milk

Frederiks, W.M.; Vreeling-Sindelarova, H. Ultrastructural localization of xanthine oxidoreductase activity in isolated rat liver cells (2002), Acta Histochem., 104, 29-37.
Organisms: Rattus norvegicus
Protein: xanthine oxidoreductase can exists in a dehydrogenase form, XD, and in an oxidase form, XO
Natural substrates and products: xanthine + H2O + O2 -> urate + H2O2 (xanthine oxidoreductase, XOR, can exist in a dehydrogenase form, XD, and an oxidase form, XO. Part of total XOR activity in peroxisomes is XO activity. The major function of XOR activity in the cytoplasm of rat liver parenchymal cells and in sinusoidal cells is not the production of O2 radicals, but rather the production of uric acid which can act as a potent antioxidant)
Substrates and products: xanthine + H2O + O2 -> urate + H2O2
Localisation: only XOR activity is present in the cytoplasm of rat liver parenchymal cells. In Kupffer cells and sinusoidal endothelial cell xanthine oxidoreductase activity is demonstrated in vesicles and occasionally on granular endoplasmic reticulum. Xanthine oxidase activity is not found in Kupffer cells and sinusoidal cells; peroxisome (matrix and core of peroxisomes of liver parenchymal cells, xanthine oxidoreductase and xanthine oxidase detected)
Source tissue: liver; parenchymal cell
Names used: xanthine oxidoreductase (xanthine oxidoreductase can exists in a dehydrogenase form, XD, and an oxidase form, XO); XO; XOR (xanthine oxidoreductase can exists in a dehydrogenase form, XD, and an oxidase form, XO)

Mohamadin, A.M.; Abdel-Naim, A.B. In vitro activation of dibromoacetonitrile to cyanide: role of xanthine oxidase (2003), Arch. Toxicol., 77, 86-93.
Organisms: Bos taurus
Substrates and products: dibromoacetonitrile + H2O + O2 <=> ?; hydroxyl free radicals generated by the hypoxanthine/xanthine oxidase/Fe system are implicated in oxidation of dibromoacetonitrile to CN-
Activators (+): dithiothreitol (enhance oxidation of dibromoacetonitrile by the hypoxanthine/xanthine oxidase/Fe system); glutathione (enhances oxidation of dibromoacetonitrile by the hypoxanthine/xanthine oxidase/Fe system); N-acetyl-L-Cys (enhance oxidation of dibromoacetonitrile by the hypoxanthine/xanthine oxidase/Fe system)
Inhibitors (-): allopurinol (competitive inhibition of oxidation of dibromoacetonitrile by the hypoxanthine/xanthine oxidase/Fe system); desferrioxamine (significant decrease in CN- formation from dibromoacetonitrile by the hypoxanthine/xanthine oxidase/Fe system); dimethylthiourea (significant decrease in rate of oxidation of dibromoacetonitrile by the hypoxanthine/xanthine oxidase/Fe system); folic acid (uncompetitive inhibition of oxidation of dibromoacetonitrile by the hypoxanthine/xanthine oxidase/Fe system); mannitol (significant decrease in rate of oxidation of dibromoacetonitrile by the hypoxanthine/xanthine oxidase/Fe system)
KM: 97 mM for dibromoacetonitrile
pH optimum: 8.5 (conversion of dibromoacetonitrile to CN-)
pH range: 6.5-9.5 (pH 6.5: about 40% of maximal activity, pH 9.5: about 65% of maximal activity, conversion of dibromoacetonitrile to CN-)
Temperature optimum: 37 °C (conversion of dibromoacetonitrile to CN-)
Temperature range: 30-45 °C (30°C: about 60% of maximal activity, 45°C: about 75% of maximal activity, conversion of dibromoacetonitrile to CN-)

Li, H.; Samouilov, A.; Liu, X.; Zweier, J.L. Characterization of the magnitude and kinetics of xanthine oxidase-catalyzed nitrate reduction: evaluation of its role in nitrite and nitric oxide generation in anoxic tissues (2003), Biochemistry, 42, 1150-1159.
Organisms: Bos taurus
Natural substrates and products: nitrate + NADH -> nitrite + NAD+ + H2O (reaction can be an important source of NO production in ischemic tissues); nitrite + NADH -> NO + NAD+ + H2O (reaction can be an important source of NO production in ischemic tissues)
Substrates and products: nitrate + 2,3-dihydroxybenzaldehyde -> nitrite + ?; nitrate + NADH -> nitrite + NAD+ + H2O; nitrate + xanthine -> nitrite + urate + ?; nitrite + NADH -> NO + NAD+ + H2O
Cofactors: NADH
Metals and ions: Molybdenum (nitrate reduction to nitrite as well as nitrite reduction to NO occurs at the molybdenum site)
Inhibitors (-): diphenylene iodonium chloride (inhibits nitrate reduction only when NADH is used as reducing substrate and does not inhibit nitrite generation when xanthine is used); oxypurinol; xanthine (at high concentrations)
Ki: 0.08 mM for xanthine
KM: 0.0253 mM for 2,3-Dihydroxybenzaldehyde (in presence of 1.0 mM nitrate); 0.86 mM for NADH (in presence of 1.0 mM nitrate); 6.6 mM for xanthine (in presence of 2 mM NADH); 6.8 mM for xanthine (in presence of 0.5 mM 2,3-dihydroxybenzaldehyde)
Source tissue: milk
pH optimum: 5 (generation of nitrite or NO)
Names used: XO; XOR

Tai, L.A.; Hwang, K.C. Cooperative catalysis in the homodimer subunits of xanthine oxidase (2004), Biochemistry, 43, 4869-4876.
Organisms: Bos taurus
Substrates and products: 6-formylpterin + H2O + O2 -> ?; xanthine + H2O + O2 -> ?; xanthopterin + H2O + O2 -> ?
Inhibitors (-): 6-formylpterin
Ki: 0.000094 mM for 6-formylpterin
Subunits: dimer (the two XOD subunits are strongly cooperative in both binding and catalysis)
Names used: XOD

Masuoka, N.; Kubo, I. Characterization of xanthine oxidase inhibition by anacardic acids (2004), Biochim. Biophys. Acta, 1688, 245-249.
Organisms: Bos taurus
Substrates and products: xanthine + H2O + O2 -> superoxide + urate + ?
Inhibitors (-): anacardic acid (inhibits generation of superoxide radicals by xanthine oxicasein a sigmoidal inhibition, binds to allosteric sites near the xanthine-binding domain in xanthine oxidase)

Lovstad, R.A. A kinetic study on iron stimulation of the xanthine oxidase dependent oxidation of ascorbate (2003), BioMetals, 16, 435-439.
Organisms: Bos taurus
Substrates and products: addition of xanthine oxidase to a solution of acetaldehyde and ascorbate increases the rate of ascorbate oxidation, due to the action of superoxide radicals generated in the process
Metals and ions: Fe2+ (xanthine oxidase dependent oxidation of ascorbate is markedly increased in presence of iron)

Millar, T.M. Peroxynitrite formation from the simultaneous reduction of nitrite and oxygen by xanthine oxidase (2004), FEBS Lett., 562, 129-133.
Organisms: Bos taurus
Substrates and products: nitrite + NADH -> NO + NAD+ + H2O; nitrite + O2 + hypoxanthine -> peroxynitrite + ?; nitrite + O2 + pterin -> peroxynitrite + ?; nitrite + xanthine -> NO + ?; xanthine + H2O + O2 -> urate + H2O2
Inhibitors (-): allopurinol (inhibits peroxynitrite generation, IC50: 0.007 mM); diphenylene iodonium (inhibits peroxynitrite generation); Superoxide dismutase (inhibits peroxynitrite generation)
IC50: 0.007 mM for allopurinol (inhibits peroxynitrite generation, IC50: 0.007 mM)
KM: 0.022 mM for hypoxanthine; 0.026 mM for O2 (with xanthine as cosubstrate); 0.036 mM for pterin; 0.04 mM for nitrite (pterin as cosubstrate); 0.07 mM for nitrite (hypoxanthine as cosubstrate); 0.1 mM for O2 (with NADH as cosubstrate); 1 mM for nitrite (with xanthine as cosubstrate); 1.2 mM for nitrite (with NADH as cosubstrate)
Source tissue: milk

Li, H.; Samouilov, A.; Liu, X.; Zweier, J.L. Characterization of the effects of oxygen on xanthine oxidase-mediated nitric oxide formation (2004), J. Biol. Chem., 279, 16939-16946.
Organisms: Bos taurus
Substrates and products: nitrite + 2,3-dihydroxybenzaldehyde -> NO + ? (NO generation occurs under aerobic conditions and is regulated by O2 tension, pH, nitrite, and reducing substrate concentrations); nitrite + NADH -> NO + NAD+ + H2O (NO generation occurs under aerobic conditions and is regulated by O2 tension, pH, nitrite, and reducing substrate concentrations); nitrite + xanthine -> NO + ? (NO generation occurs under aerobic conditions and is regulated by O2 tension, pH, nitrite, and reducing substrate concentrations)
Activators (+): diphenylene iodonium chloride (strongly inhibits xanthine oxidase mediated NO generation with NADH serving as reducing substrate, with xanthine or 2,3-dihydroxybenzaldehyde as reducing substrates, NO generation is increased more than six times)
Inhibitors (-): diphenylene iodonium chloride (strongly inhibits xanthine oxidase mediated NO generation with NADH serving as reducing substrate, with xanthine or 2,3-dihydroxybenzaldehyde as reducing substrates, NO generation is increased more than six times); O2 (competitive inhibitor of NO production); oxypurinol (inhibits NO generation triggered by xanthine, NADH or 2,3-dihydroxybenzaldehyde)
Source tissue: heart (xanthine oxidase mediated nitrite reduction can be a source of NO in heart tissue under conditions of tissue normoxia, and it is further increased with mild hypoxia); milk
pH optimum: 5
pH range: 6-7.6 (under aerobic conditions, NO generation increases more than three times as the pH value decreases from pH 7.4 to 6.0)

Li, H.; Cui, H.; Liu, X.; Zweier, J.L. Xanthine oxidase catalyzes anaerobic transformation of organic nitrates to nitric oxide and nitrosothiols: characterization of this mechanism and the link between organic nitrate and guanylyl cyclase activation (2005), J. Biol. Chem., 280, 16594-16600.
Organisms: Bos taurus
Natural substrates and products: organic nitrate + NADH -> organic nitrite + NAD+ + H2O (organic nitrite is the initial product in the process of xanthine oxidase mediated organic nitrate biotransformation and is the precursor of NO and nitrosothiols, serving as the link between organic nitrate and soluble guanylyl cyclase)
Substrates and products: glyceryl trinitrate + 2,3-dihydroxybenzaldehyde -> ?; glyceryl trinitrate + NADH -> ? + NAD+ + H2O (product: further reaction of organic nitrite with thiols or ascorbate leads to generation of NO or nitrosothiols); glyceryl trinitrate + xanthine -> urate + ?; isosorbide dinitrate + 2,3-dihydroxybenzaldehyde -> ?; isosorbide dinitrate + NADH -> ? + NAD+ + H2O (product: further reaction of organic nitrite with thiols or ascorbate leads to generation of NO or nitrosothiols); isosorbide dinitrate + xanthine -> urate + ?
Cofactors: NADH
Activators (+): ascorbate (in absence of thiols or ascorbate, no NO generation is detected from xanthine oxidase mediated organic nitrate reduction); L-cysteine (in absence of thiols or ascorbate, no NO generation is detected from xanthine oxidase mediated organic nitrate reduction); thiol (in absence of thiols or ascorbate, no NO generation is detected from xanthine oxidase mediated organic nitrate reduction)
KM: 0.49 mM for glyceryl trinitrate (xanthine as cosubstrate); 1.64 mM for isosorbide dinitrate (xanthine as cosubstrate)
Source tissue: milk
Names used: XO

Choi, E.Y.; Stockert, A.L.; Leimkuhler, S.; Hille, R. Studies on the mechanism of action of xanthine oxidase (2004), J. Inorg. Biochem., 98, 841-848.
Organisms: Bos taurus
Substrates and products: 1,3-dimethylxanthine + H2O + O2 -> 1,3-dimethylurate + H2O2; 1,7-dimethylxanthine + H2O + O2 -> 1,7-dimethylurate + H2o2; 1-methylxanthine + H2O + O2 -> 1-methylurate + H2O2; 2,6-diaminopurine + H2O + O2 -> 2,6-diamino-7,9-dihydro-8H-purin-8-one; 2-amino-6-chloro-purine + H2O + O2 -> 2-amino-6-chloro-7,9-dihydro-purin-8-one + H2O2; 2-thioxanthine + H2O + O2 -> 2-thiourate + H2O2; 3-methylxanthine + H2O + O2 -> 3-methylurate + H2O2; 6-thioxanthine + H2O + O2 -> 6-thiourate + H2O2; 7-methylxanthine + H2O + O2 -> 7-methylurate + H2O2; guanine + H2O + O2 -> 2-amino-7,9-dihydro-1H-purine-6,8-dione + H2O2; xanthine + H2O + O2 -> uric acid + H2O2 (the enzyme accelerates reaction rate via base-catalyzed chemistry in which a Mo-OH group undertakes nucleophilic attack on the carbon center to be hydroxylated, with concomitant hydride transfer to a catalytically essential Mo=S group in the molybdenum coordination sphere. This chemistry appears to proceed via obligate two-electron chemistry rather than in individual steps to yield a reduced enzyme product complex with product coordinmated to the active site molybdenum by means of the newly introduced hydroxyl group in a sinple end-on fashion. Product displacement by hydroxide and electron transfer to other redox-active centers in the enzyme complete the catalytic sequence)
Metals and ions: Molybdenum (the enzyme accelerates reaction rate via base-catalyzed chemistry in which a Mo-OH group undertakes nucleophilic attack on the carbon center to be hydroxylated, with concomitant hydride transfer to a catalytically essential Mo=S group in the molybdenum coordination sphere. This chemistry appears to proceed via obligate two-electron chemistry rather than in individual steps to yield a reduced enzyme product complex with product coordinmated to the active site molybdenum by means of the newly introduced hydroxyl group in a sinple end-on fashion)
Source tissue: milk

Deng, T.S.; Roenneberg, T. The flavo-enzyme xanthine oxidase is under circadian control in the marine alga Gonyaulax (2002), Naturwissenschaften, 89, 171-175.
Organisms: Lingulodinium polyedra
Source tissue: control of the enzyme under the circadian clock, activity is 15times higher in light than in darkness